Protein: Camkk1 (calcium/calmodulin-dependent protein kinase kinase 1)
Species: Rattus norvegicus
Database: PhosphoSitePlus regulatory sites
Protein type: EC 2.7.11.17; KINASE; Kinase, protein; Protein kinase, Other; Protein kinase, Ser/Thr (non-receptor)
UniProt: P97756

Modified sites with a known effect (3):
- S74 phosphorylation: SLSARKFsLQERPAG | function: molecular association, regulation; enzymatic activity, inhibited; phosphorylation | protein binding: 14-3-3 gamma (induced); 14-3-3 eta (induced) | note: binding of 14-3-3 leads to enzymatic inhibition and protection of CAMKK1 phospho-T108 | PMID 15469938
- T108 phosphorylation: PRAWRRPtIESHHVA | function: enzymatic activity, inhibited | PMID 9195898
- S458 phosphorylation: KSMLRKRsFGNPFEP | function: molecular association, regulation; enzymatic activity, inhibited | protein binding: Calmodulin (disrupted) | PMID 9195898
